MNXR197062: RXN-644.c

Reaction: 5,6-Dihydroxy-3-methyl-2-oxo-1,2-dihydroquinoline (MNXM1369197) + O2 (MNXM735438) = H(+) (MNXM1) + 3-methyl-5-hydroxy-6-(3-carboxy-3-oxopropenyl)-1H-2-pyridon (MNXM725942)
Mass and charge balanced.
EC numbers: 1.13.11.-

The same reaction in each source database:
- ModelSEED rxn24160 (RXN-644.c): O2 + 5,6-Dihydroxy-3-methyl-2-oxo-1,2-dihydroquinoline = H+ + 3-methyl-5-hydroxy-6-(3-carboxy-3-oxopropenyl)-1H-2-pyridon
